MNXR197135: reaction in the MetaNetX namespace

Reaction: N-[(E)-4-coumaroyl]tyramine (MNXM113644) + H(+) (MNXM1) + CoA (MNXM727276) = 4-coumaroyl-CoA (MNXM1363815) + tyramine (MNXM603)
Mass and charge balanced.
EC numbers: 2.3.1

The same reaction in each source database:
- SABIO-RK 14777: 4-Coumaroyl-CoA + Tyramine = Coenzyme A + N-(p-Coumaroyl)tyramine
